L-sorbose oxidase
EC 1.1.3.11
Class: Oxidoreductases > Acting on the CH-OH group of donors > With oxygen as acceptor
Systematic name: L-sorbose:oxygen 5-oxidoreductase

Reaction:
* L-sorbose + O2 = 5-dehydro-D-fructose + H2O2

Reactions in KEGG:
* L-Sorbose + Oxygen <=> 5-Dehydro-D-fructose + Hydrogen peroxide (R01695)

Substrates:
* L-sorbose; O2

Products:
* 5-dehydro-D-fructose; H2O2

Comment:
* Also acts on D-glucose, D-galactose and D-xylose, but not on D-fructose. 2,6-Dichloroindophenol can act as acceptor.

History:
* EC 1.1.3.11 created 1972

References:
* Yamada Y et al. Enzymatic studies on the oxidation of sugar and sugar alcohol. 3. Purification and properties of L-sorbose oxidase from Trametes sanguinea. J Biochem (Tokyo) 62:223-9 (1967) PMID:5586487
